RHEA:70151: 6-deoxo-28-norcastasterone + reduced [NADPH--hemoprotein reductase] + O2 = 6alpha-hydroxy-28-norcastasterone + oxidized [NADPH--hemoprotein reductase] + H2O + H(+)

Left side:
- 6-deoxo-28-norcastasterone: CHEBI:188995; formula C27H48O4, charge 0; SMILES CC(C)C[C@@H](O)[C@H](O)[C@@H](C)[C@H]1CC[C@H]2[C@@H]3CC[C@H]4C[C@H](O)[C@H](O)C[C@]4(C)[C@H]3CC[C@]12C
- reduced [NADPH--hemoprotein reductase]: GENERIC:11964; reactive part FMNH2 (CHEBI:57618)
- O2 [dioxygen]: CHEBI:15379; formula O2, charge 0; SMILES O=O
Right side:
- 6alpha-hydroxy-28-norcastasterone [6α-hydroxy-28-norcastasterone]: CHEBI:188996; formula C27H48O5, charge 0; SMILES CC(C)C[C@@H](O)[C@H](O)[C@@H](C)[C@H]1CC[C@H]2[C@@H]3C[C@H](O)[C@H]4C[C@H](O)[C@H](O)C[C@]4(C)[C@H]3CC[C@]12C
- oxidized [NADPH--hemoprotein reductase]: GENERIC:11965; reactive part FMN (CHEBI:58210)
- H2O [water]: CHEBI:15377; formula H2O, charge 0; SMILES O
- H(+) [hydron]: CHEBI:15378; formula H, charge 1; SMILES [H+]
Reaction SMILES (left to right): [H][C@@]12CC[C@]3([H])[C@]([H])(CC[C@@]4(C)[C@@]3([H])CC[C@]4([H])[C@H](C)[C@@H](O)[C@H](O)CC(C)C)[C@@]1(C)C[C@@H](O)[C@@H](O)C2.CC1=C(C)C=C2C(=C1)NC1=C(NC(=O)NC1=O)N2C[C@H](O)[C@H](O)[C@H](O)COP(=O)([O-])[O-].O=O>>[H][C@@]12C[C@H](O)[C@@]3([H])C[C@H](O)[C@H](O)C[C@]3(C)[C@@]1([H])CC[C@@]1(C)[C@@]2([H])CC[C@]1([H])[C@H](C)[C@@H](O)[C@H](O)CC(C)C.CC1=C(C)C=C2C(=C1)/N=C1/C(=O)[N-]C(=O)N=C1N2C[C@H](O)[C@H](O)[C@H](O)COP(=O)([O-])[O-].[H]O[H].[H+]
Status: approved, chemically balanced.
Comment: RHEA:70151 part of RHEA:70147

Enzymes curated in Swiss-Prot (1 proteins, 1 organisms):
- Arabidopsis thaliana (Mouse-ear cress): CYP85A2, Cytochrome P450 85A2 (Q940V4; physiological direction left-to-right; experimental; PMID:11402205)

Literature: PMID:22170941
